RHEA:66664: coproporphyrin III(in) + ATP + H2O = coproporphyrin III(out) + ADP + phosphate + H(+)

Participants:
- coproporphyrin III [coproporphyrin III(4−)] (inside): CHEBI:131725; formula C36H34N4O8, charge -4; SMILES CC1=C(CCC(=O)[O-])c2cc3[nH]c(cc4nc(cc5[nH]c(cc1n2)c(CCC(=O)[O-])c5C)C(C)=C4CCC(=O)[O-])c(CCC(=O)[O-])c3C
- ATP [ATP(4−)]: CHEBI:30616; formula C10H12N5O13P3, charge -4; SMILES Nc1ncnc2c1ncn2[C@@H]1O[C@H](COP(=O)([O-])OP(=O)([O-])OP(=O)([O-])[O-])[C@@H](O)[C@H]1O
- H2O [water]: CHEBI:15377; formula H2O, charge 0; SMILES O
- coproporphyrin III [coproporphyrin III(4−)] (outside): CHEBI:131725; formula C36H34N4O8, charge -4; SMILES CC1=C(CCC(=O)[O-])c2cc3[nH]c(cc4nc(cc5[nH]c(cc1n2)c(CCC(=O)[O-])c5C)C(C)=C4CCC(=O)[O-])c(CCC(=O)[O-])c3C
- ADP [ADP(3−)]: CHEBI:456216; formula C10H12N5O10P2, charge -3; SMILES Nc1ncnc2c1ncn2[C@@H]1O[C@H](COP(=O)([O-])OP(=O)([O-])[O-])[C@@H](O)[C@H]1O
- phosphate [hydrogenphosphate]: CHEBI:43474; formula HO4P, charge -2; SMILES O=P([O-])([O-])O
- H(+) [hydron]: CHEBI:15378; formula H, charge 1; SMILES [H+]
Reaction SMILES (left to right): CC1=C2/C=C3\N=C(/C=C4\N/C(=C\C5=N/C(=C\C(=C1CCC(=O)[O-])N2)C(C)=C5CCC(=O)[O-])C(C)=C4CCC(=O)[O-])C(CCC(=O)[O-])=C3C.NC1=NC=NC2=C1N=CN2[C@@H]1O[C@H](COP(=O)([O-])OP(=O)([O-])OP(=O)([O-])[O-])[C@@H](O)[C@H]1O.[H]O[H]>>CC1=C2/C=C3\N=C(/C=C4\N/C(=C\C5=N/C(=C\C(=C1CCC(=O)[O-])N2)C(C)=C5CCC(=O)[O-])C(C)=C4CCC(=O)[O-])C(CCC(=O)[O-])=C3C.NC1=NC=NC2=C1N=CN2[C@@H]1O[C@H](COP(=O)([O-])OP(=O)([O-])[O-])[C@@H](O)[C@H]1O.O=P([O-])([O-])O.[H+]
Status: approved, transport across a membrane, chemically balanced.

Enzymes curated in Swiss-Prot (5 proteins, 5 organisms):
- Homo sapiens (Human): ABCB6, ATP-binding cassette sub-family B member 6 (Q9NP58; physiological direction left-to-right; experimental; PMID:23792964, PMID:27507172, PMID:33007128)
- Mus musculus (Mouse): Abcb6, ATP-binding cassette sub-family B member 6 (Q9DC29; physiological direction left-to-right; experimental; PMID:22294697, PMID:27507172)
- Mesocricetus auratus (Golden hamster): ABCB6, ATP-binding cassette sub-family B member 6 (A0A125QXJ1; physiological direction left-to-right; by similarity)
- Rattus norvegicus (Rat): Abcb6, ATP-binding cassette sub-family B member 6 (O70595; physiological direction left-to-right; by similarity)
- Xenopus tropicalis (Western clawed frog) (Silurana tropicalis): abcb6, ATP-binding cassette sub-family B member 6 (Q08D64; physiological direction left-to-right; by similarity)

Literature: PMID:23792964, PMID:27507172, PMID:22294697
